SynGO synapse annotation of Rab5a
Organism: Rattus norvegicus
Type: Gene Ontology causal activity model
Rationale: "we analyzed the recruitment of two endogenous endosome markers, Rab5 and EEA1, towards GFP-2x-FYVE puncta. Here, we analyzed the fraction of GFP-2x-FYVE/Rab5 double positive puncta as a measure for early endocytic vesicles, and the fraction of GFP-2x-FYVE/Rab5/EEA1 triple positive puncta as a measure for early endosomes (Figure 5A). For technical reasons this analysis was performed along axons without an additional co-staining for synapses. Of note, co-localization studies with Synaptophysin demonstrated that at least 65% of GFP-2x-FYVE positive puncta along axons were synaptic (Figure 4, figure supplement 2D and E), a concept previously reported at the Drosophila NMJ (Wucherpfennig et al., 2003). Therefore our analysis represents a mixture of PI3P-positive organelles in- and outside synapses." Here, GFP-2x-FYVE was used as a reporter for PI3P. Figure 5 shows fewer endosome proteins (EEA1, Rab5) were recruited towards PI3P-positive organelles along axons lacking Piccolo. Figure 5 figure supplement 1C/F showed PI3P/Rabex5/Rab5 triple-positive staining, suggesting Rab5 and Rabex5 were localized to endosomes at the presynapse. This is reduced in axons lacking Piccolo.. Experimental description: "Hippocampi were harvested from Pclo(wt/wt) and Pclo(gt/gt) (Wistar) P0-2 rats of either sex" p.23 Antibody anti-Rab5 (mouse monoclonal) Synaptic systems RRID:AB_887773 (1:500) selected uniprot accession M0RC99 following antibody manufacturer's data sheet

Annotated activities:
1. activity of Rab5a [PMID 31074746]
   occurs in: presynaptic endosome (part of hippocampal formation) [PMID 31074746]

Gene products: Rab5a